Stimulation of PI-3K/Akt signaling pathway after activation of IR/IGF-1R mediates insulin neuroprotection against damaging conditions
Insulin in Central Nervous System: More than Just a Peripheral Hormone. Ana I. Duarte, et al. J Aging Res. 2012;2012:384017. PMC3303591, F1

Stimulation of PI-3K/Akt signaling pathway after activation of IR/IGF-1R mediates insulin neuroprotection against damaging conditions. For example, insulin administration under oxidative stress phosphorylates IR and/or IGF-1R, which in turn activate the PI-3K/Akt signaling pathway, regulating the expression of “candidate” proteins, namely, glutathione peroxidase-1 (GPx-1), hexokinase-II (Hxk-II), and also the antiapoptotic Bcl-2 and the proapoptotic caspase-3. Thus, oxidative stress, impaired glucose metabolism and, neuronal apoptosis are counterbalanced. Insulin also interferes with GSK-3β signaling, decreasing its activated form and inhibiting apoptotic neuronal death under oxidized conditions.

Automatic matches of the figure's words to Homo sapiens gene names (unchecked): GSK3B, GPX1, ADO
